RUNX3
Organism: Homo sapiens
Identifier: Q13761
Protein name: Runt-related transcription factor 3

Regulation collected from pathway and interaction resources:
- PAK1 (Serine/threonine-protein kinase PAK 1) acts on RUNX3 [PhosphoSite, REACH, Sparser; PMID 22580604, 26898755, 34253860, 28628382]
- CDK4 (Cyclin-dependent kinase 4) inhibits RUNX3 [PhosphoSite, SIGNOR, Sparser, iPTMnet; PMID 19351720, 31015486]
- PIM1 (Serine/threonine-protein kinase pim-1) activates RUNX3 [PhosphoSite, SIGNOR, iPTMnet; PMID 18767071, 24266874]
- AURKB (Aurora kinase B) acts on RUNX3 [PhosphoSite; PMID 27217562]
- CCND1 (G1/S-specific cyclin-D1) acts on RUNX3 [SIGNOR; PMID 19351720]
- CCND1+CDK4 complex inhibits RUNX3 [SIGNOR; PMID 19351720]
- EP300 (Histone acetyltransferase p300) acts on RUNX3 [HPRD, HPRD-phos; PMID 15138260]
- MDM2 (E3 ubiquitin-protein ligase Mdm2) inhibits RUNX3 [SIGNOR; PMID 19808967]
- SRC (Proto-oncogene tyrosine-protein kinase Src) inhibits RUNX3 [InnateDB, SIGNOR; PMID 20100835]
- Signalling regulators without a cited paper, each acts on RUNX3: AURKA [PhosphoSite]
- EZH2 (Histone-lysine N-methyltransferase EZH2) represses transcription of RUNX3 [ExTRI, HTRI, HTRIdb, NTNU.Curated, TRRUST; PMID 18430739, 20631058, 22222375]
- HDAC1 (Histone deacetylase 1) inhibits (majority of sources) or activates RUNX3 [TRRUST; PMID 18430739, 18850007, 22274925]
- CBFB (Core-binding factor subunit beta) induces transcription of RUNX3 [TRRUST; PMID 24648201]
- DNMT1 (DNA (cytosine-5)-methyltransferase 1) induces transcription of RUNX3 [ExTRI, NTNU.Curated, TRRUST, DoRothEA confidence D; PMID 22274925]
- EHMT2 (Histone-lysine N-methyltransferase EHMT2) induces transcription of RUNX3 [TRRUST; PMID 18850007]
- ESR2 (Estrogen receptor beta) regulates transcription of RUNX3 [PAZAR; PMID 21235772]
- ETS1 (Protein C-ets-1) induces transcription of RUNX3 [ExTRI, NTNU.Curated, PAZAR, DoRothEA confidence D; PMID 19917777]
- FOXP3 (Forkhead box protein P3) regulates transcription of RUNX3 [HTRIdb; PMID 20554955]
- GATA3 (Trans-acting T-cell-specific transcription factor GATA-3) represses transcription of RUNX3 [NTNU.Curated; PMID 23310955]
- GLI1 (Transcription activator GLI1) induces transcription of RUNX3 [Pavlidis2021; PMID 23383321]
- IRF4 (Interferon regulatory factor 4) represses transcription of RUNX3 [ENCODE-distal, ExTRI, NTNU.Curated; PMID 21061442]
- SPI1 (Transcription factor PU.1) induces transcription of RUNX3 [ENCODE-distal, ExTRI, NTNU.Curated; PMID 24249112]
- STAT6 (Signal transducer and activator of transcription 6) regulates transcription of RUNX3 [PAZAR; PMID 21828071]
- TRIM28 (Transcription intermediary factor 1-beta) regulates transcription of RUNX3 [PAZAR; PMID 17542650]
- Transcription factors without a cited paper, each induces transcription of RUNX3: RBPJ [KEGG-MEDICUS]
- hsa-miR-130a targets the mRNA of RUNX3 [miRTarBase, ncRDeathDB; PMID 22846564, 23874686, 26134263, 26375442, 24750349]
- hsa-miR-532-5p targets the mRNA of RUNX3 [miR2Disease, miRTarBase, miRecords; PMID 26515139, 19336521]
- hsa-miR-106a targets the mRNA of RUNX3 [miRTarBase, ncRDeathDB; PMID 23932924]
- hsa-miR-106a-3p targets the mRNA of RUNX3 [ncRDeathDB; PMID 23932924]
- hsa-miR-106b targets the mRNA of RUNX3 [miRTarBase; PMID 23912048]
- hsa-miR-125a targets the mRNA of RUNX3 [ncRDeathDB; PMID 25531695]
- hsa-miR-130a-5p targets the mRNA of RUNX3 [ncRDeathDB; PMID 24750349]
- hsa-miR-130b* targets the mRNA of RUNX3 [ncRDeathDB; PMID 20176475]
- hsa-miR-130b-3p targets the mRNA of RUNX3 [miRTarBase, ncRDeathDB; PMID 20176475]
- hsa-miR-148a targets the mRNA of RUNX3 [miRTarBase; PMID 23549984]
- hsa-miR-20;hsa-miR-20a targets the mRNA of RUNX3 [miRTarBase; PMID 27748919]
- hsa-miR-301;hsa-miR-301a targets the mRNA of RUNX3 [miRTarBase; PMID 23338485]
- hsa-miR-495-3p targets the mRNA of RUNX3 [miRTarBase; PMID 26375442]
- Small molecules without a cited paper, each acts on RUNX3: 60838 [CancerDrugsDB]
- Phosphorylation at Thr14 by AURKA [PhosphoSite]; AURKB [PhosphoSite]
- Ubiquitination at Lys94 by MDM2 [SIGNOR; PMID 19808967]
- Acetylation at Lys148 by EP300 [HPRD; PMID 15138260]
- Phosphorylation at Ser149 by PIM1 [PhosphoSite]
- Phosphorylation at Thr151 by PIM1 [PhosphoSite]
- Phosphorylation at Thr153 by PIM1 [PhosphoSite]
- Phosphorylation at Thr155 by PIM1 [PhosphoSite]
- Phosphorylation at Ser163 by PIM1 [PhosphoSite]
- Phosphorylation at Thr165 by PIM1 [PhosphoSite]
- Phosphorylation at Thr167 by PIM1 [PhosphoSite]
- Phosphorylation at Thr169 by PIM1 [PhosphoSite]
- Phosphorylation at Thr173 by AURKA [PhosphoSite]; AURKB [PhosphoSite]
- Acetylation at Lys186 by EP300 [HPRD; PMID 15138260]
- Acetylation at Lys192 by EP300 [HPRD; PMID 15138260]
- Phosphorylation at Thr209 by PAK1 [PhosphoSite, REACH, Sparser; PMID 28628382, 34253860]
- Phosphorylation at Ser356 by CDK4 [PhosphoSite, SIGNOR, Sparser; PMID 19351720, 31015486]; CCND1 [PhosphoSite, SIGNOR, Sparser; PMID 19351720, 31015486]
- Phosphorylation at Ser370 by CDK4 [PhosphoSite]
- Binding partners, no direction known: CBFB [HINT, HPRD, HuRI, Wang; PMID 33961781, 9751710, 7622058]; CTNNB1 [IntAct, SPIKE; PMID 18772112]; SMAD3 [BioGRID, HPRD, NetPath, Wang; PMID 27497248, 15138260, 10531362]; SMAD4 [NetPath, Wang; PMID 10531362]; TLE1 [HPRD, Lit-BM-17, SPIKE; PMID 9751710, 17145710]

Intercellular roles and location: intracellular
NetPath pathways: Notch; Transforming growth factor beta (TGF-beta) receptor